MNXR148714: vomifoliol:NAD+ oxidoreductase

Reaction: NADH + H(+) + (6S)-6-hydroxy-3-oxo-alpha-ionone = (6S,9R)-vomifoliol + NAD(+)
Mass and charge balanced.
EC numbers: 1.1.1.221 (vomifoliol dehydrogenase)

The same reaction in each source database:
- KEGG R04412 (vomifoliol:NAD+ oxidoreductase): (6S,9R)-Vomifoliol + NAD+ <=> Dehydrovomifoliol + NADH + H+
- Rhea 22804: (6S,9R)-vomifoliol + NAD(+) = (6S)-6-hydroxy-3-oxo-alpha-ionone + NADH + H(+)
- ModelSEED rxn11605 (vomifoliol:NAD+ oxidoreductase; R04412): NAD + Vomifoliol = NADH + H+ + Dehydrovomifoliol
